L-methionine biosynthesis via de novo pathway in Aromatoleum aromaticum (strain DSM 19018 / LMG 30748 / EbN1) (Azoarcus sp. (strain EbN1))

Class: Amino-acid biosynthesis

Sub-pathway: O-succinyl-L-homoserine from L-homoserine
Step 1 of 1: Homoserine O-succinyltransferase, gene metXS (AZOSEA15760), UniProt Q5P4R1, EC 2.3.1.46
  L-homoserine + succinyl-CoA = O-succinyl-L-homoserine + CoA [RHEA:22008]
  Location: Cytoplasm
  Function: Transfers a succinyl group from succinyl-CoA to L-homoserine, forming succinyl-L-homoserine.
  Evidence for the pathway: by sequence model
